prunasin and amygdalin biosynthesis

Organisms with evidence: Arabidopsis thaliana, Prunus mume, Bacillus sp. OxB-1, Prunus dulcis
Source: MetaCyc

Reactions in order:
1. L-phenylalanine + oxygen + a reduced [NADPH-hemoprotein reductase] => N-hydroxy-L-phenylalanine + an oxidized [NADPH-hemoprotein reductase] + H2O + H+ (RXN-12066)
   enzyme: phenylalanine N-monooxygenase [Arabidopsis thaliana], encoded by CYP79A2 (At5g05260)
   enzyme: phenylalanine N-monooxygenase [Prunus mume], encoded by CYP79D16 (A0A068Q7V0)
2. N-hydroxy-L-phenylalanine + oxygen + a reduced [NADPH-hemoprotein reductase] => N,N-dihydroxy-L-phenylalanine + an oxidized [NADPH-hemoprotein reductase] + H2O (RXN-12067)
   enzyme: N-hydroxy-L-phenylalanine N-monooxygenase [Arabidopsis thaliana], encoded by CYP79A2 (At5g05260)
   enzyme: N-hydroxy-L-phenylalanine N-monooxygenase [Prunus mume], encoded by CYP79D16 (A0A068Q7V0)
3. N,N-dihydroxy-L-phenylalanine + H+ => (E)-phenylacetaldehyde oxime + CO2 + H2O (RXN-12068)
   enzyme: N,N-dihydroxy-L-phenylalanine carboxy-lyase [Arabidopsis thaliana], encoded by CYP79A2 (At5g05260)
   enzyme: N,N-dihydroxy-L-phenylalanine carboxy-lyase [Prunus mume], encoded by CYP79D16 (A0A068Q7V0)
4. (E)-phenylacetaldehyde oxime => (Z)-phenylacetaldehyde oxime (RXN-12065)
   enzyme: phenylacetaldehyde oxime monooxygenase [Prunus mume], encoded by CYP71AN24 (A0A068Q609)
5. (Z)-phenylacetaldehyde oxime => phenylacetonitrile + H2O (EC 4.8.1.4; 4.99.1.7-RXN)
   enzyme: phenylacetaldoxime dehydratase [Bacillus sp. OxB-1], encoded by oxdA (P82604); cofactors: heme b; activated by Fe2+
6. phenylacetonitrile + oxygen + a reduced [NADPH-hemoprotein reductase] => (R)-mandelonitrile + H2O + an oxidized [NADPH-hemoprotein reductase] (EC 1.14.14.77; RXN-18098)
   enzyme: phenylacetaldehyde oxime monooxygenase [Prunus mume], encoded by CYP71AN24 (A0A068Q609)
7. UDP-α-D-glucose + (R)-mandelonitrile => (R)-prunasin + UDP + H+ (EC 2.4.1.354; RXN-18095)
   enzyme: (R)-mandelonitrile β-glucosyltransferase [Prunus dulcis], encoded by UGT85A19 (ALMOND_2B036004)
8. UDP-α-D-glucose + (R)-prunasin => (R)-amygdalin + UDP + H+ (EC 2.4.1.-; RXN-18094)
   no enzyme is linked to this step in the database

Genes (5): CYP79A2, CYP79D16, CYP71AN24, oxdA, UGT85A19

Identifier: PWY-7824
Pathway class: Cyanogenic Glucoside Biosynthesis
Expected taxonomic range: Rosaceae
Expected taxonomic range: Rosaceae
